Functional roles, each with the reactions it catalyses.

Cytochrome O ubiquinol oxidase subunit I (EC 1.10.3.-)
  rxn10113: 0.5 O2 [inside] + 2.5 H+ [inside] + Ubiquinol-8 [inside] => H2O [inside] + 2.5 H+ [outside] + Ubiquinone-8 [inside]
  rxn10806: 0.5 O2 [inside] + 2 H+ [inside] + Menaquinol 8 [inside] => H2O [inside] + 2 H+ [outside] + Menaquinone 8 [inside]
Cytochrome O ubiquinol oxidase subunit II (EC 1.10.3.-)
  rxn10113: 0.5 O2 [inside] + 2.5 H+ [inside] + Ubiquinol-8 [inside] => H2O [inside] + 2.5 H+ [outside] + Ubiquinone-8 [inside]
  rxn10806: 0.5 O2 [inside] + 2 H+ [inside] + Menaquinol 8 [inside] => H2O [inside] + 2 H+ [outside] + Menaquinone 8 [inside]
Cytochrome O ubiquinol oxidase subunit III (EC 1.10.3.-)
  rxn10113: 0.5 O2 [inside] + 2.5 H+ [inside] + Ubiquinol-8 [inside] => H2O [inside] + 2.5 H+ [outside] + Ubiquinone-8 [inside]
  rxn10806: 0.5 O2 [inside] + 2 H+ [inside] + Menaquinol 8 [inside] => H2O [inside] + 2 H+ [outside] + Menaquinone 8 [inside]
Cytochrome O ubiquinol oxidase subunit IV (EC 1.10.3.-)
  rxn10113: 0.5 O2 [inside] + 2.5 H+ [inside] + Ubiquinol-8 [inside] => H2O [inside] + 2.5 H+ [outside] + Ubiquinone-8 [inside]
  rxn10806: 0.5 O2 [inside] + 2 H+ [inside] + Menaquinol 8 [inside] => H2O [inside] + 2 H+ [outside] + Menaquinone 8 [inside]

Name of this SEED subsystem: Terminal cytochrome O ubiquinol oxidase
Class: Respiration > Electron accepting reactions